Ortholog: staphopain A
KEGG ortholog K08258
Symbol: sspB2, sspP, scpA
EC: 3.4.22.48
